Pathway: L-tryptophan biosynthesis
Organism: Yersinia pseudotuberculosis serotype I (strain IP32953)

Class: Amino-acid biosynthesis

Sub-pathway: L-tryptophan from chorismate
Step 2 of 5: Anthranilate phosphoribosyltransferase, gene trpD (YPTB2128), UniProt Q66AK2, EC 2.4.2.18
  N-(5-phospho-beta-D-ribosyl)anthranilate + diphosphate = 5-phospho-alpha-D-ribose 1-diphosphate + anthranilate [RHEA:11768]
  Cofactors: Mg(2+)
  Evidence for the pathway: by sequence model
Step 5 of 5: Tryptophan synthase alpha chain, gene trpA (YPTB2125), UniProt Q66AK5, EC 4.2.1.20
  (1S,2R)-1-C-(indol-3-yl)glycerol 3-phosphate + L-serine = D-glyceraldehyde 3-phosphate + L-tryptophan + H2O [RHEA:10532]
  Function: The alpha subunit is responsible for the aldol cleavage of indoleglycerol phosphate to indole and glyceraldehyde 3-phosphate.
  Evidence for the pathway: by sequence model
Step 5 of 5: Tryptophan synthase beta chain, gene trpB (YPTB2126), UniProt Q66AK4, EC 4.2.1.20
  (1S,2R)-1-C-(indol-3-yl)glycerol 3-phosphate + L-serine = D-glyceraldehyde 3-phosphate + L-tryptophan + H2O [RHEA:10532]
  Cofactors: pyridoxal 5'-phosphate
  Function: The beta subunit is responsible for the synthesis of L-tryptophan from indole and L-serine.
  Evidence for the pathway: by sequence model
